Curated chemical-gene interactions, Comparative Toxicogenomics Database
Organism: Rattus norvegicus

Interactions in context:
- PPARG mutant form inhibits the reaction [monascin inhibits the reaction [Pyruvaldehyde results in decreased uptake of the compound]] (PMID 23954466)
- PPARG mutant form inhibits the reaction [Rosiglitazone inhibits the reaction [Pyruvaldehyde results in decreased uptake of the compound]] (PMID 23954466)

Effects on cell and tissue processes:
- [beta-hexachlorocyclohexane affects glucose import] which results in decreased uptake of the compound, in Muscle Fibers, Skeletal, Cell Line (PMID 31923579)
- [Chlordan affects glucose import] which results in decreased uptake of the compound, in Muscle Fibers, Skeletal, Cell Line (PMID 31923579)
- [DDT affects glucose import] which results in decreased uptake of the compound, in Muscle Fibers, Skeletal, Cell Line (PMID 31923579)
- [Heptachlor affects glucose import] which results in decreased uptake of the compound, in Muscle Fibers, Skeletal, Cell Line (PMID 31923579)
- [Hexachlorobenzene affects glucose import] which results in decreased uptake of the compound, in Muscle Fibers, Skeletal, Cell Line (PMID 31923579)
- INS1 protein affects the reaction [[beta-hexachlorocyclohexane affects glucose import] which results in decreased uptake of the compound], in Muscle Fibers, Skeletal, Cell Line (PMID 31923579)
- INS1 protein affects the reaction [[Chlordan affects glucose import] which results in decreased uptake of the compound], in Muscle Fibers, Skeletal, Cell Line (PMID 31923579)
- INS1 protein affects the reaction [[DDT affects glucose import] which results in decreased uptake of the compound], in Muscle Fibers, Skeletal, Cell Line (PMID 31923579)
- INS1 protein affects the reaction [[Heptachlor affects glucose import] which results in decreased uptake of the compound], in Muscle Fibers, Skeletal, Cell Line (PMID 31923579)
- INS1 protein affects the reaction [[Hexachlorobenzene affects glucose import] which results in decreased uptake of the compound], in Muscle Fibers, Skeletal, Cell Line (PMID 31923579)
- [Phloretin results in decreased glucose import] which results in decreased uptake of the compound, in Heart, Myoblasts, Cell Line (PMID 31618665)
- pifithrin inhibits the reaction [[triptolide results in decreased glucose import] which results in decreased uptake of the compound], in Heart, Myoblasts, Cell Line (PMID 31618665)
- [pifithrin results in increased glucose import] which results in increased uptake of the compound, in Heart, Myoblasts, Cell Line (PMID 31618665)
- TP53 protein affects the reaction [[triptolide results in decreased glucose import] which results in decreased uptake of the compound], in Heart, Myoblasts, Cell Line (PMID 31618665)
- [triptolide results in decreased glucose import] which results in decreased uptake of the compound, in Heart, Myoblasts, Cell Line (PMID 31618665)

Compound: 2-(N-(7-nitrobenz-2-oxa-1,3-diazol-4-yl)amino)-2-deoxyglucose (MeSH C098340)
